Caption: Simplified schema of major metabolic fluxes in (a) aerobic non-malignant cells and (b) hypoxic tumor cells of breast carcinoma. Thickness of arrows and bold text indicate relative intensity of fluxes. CL, citrate lyase; CS, citrate synthase; IDH1, isocitrate dehydrogenase 1; PDH, pyruvate dehydrogenase. According to Metallo et al. [], the increased flux from glutamine into the Krebs cycle by mutation of IDH1 provides the acetyl-CoA for lipid biosynthesis under hypoxic conditions, because most pyruvate in cancer cells is converted to lactate. Increase in flux through the pentose phosphate pathway delivers ribose-5-phosphate needed for DNA synthesis and NADPH required for lipid biosynthesis. Conversely, less NADH is produced through pyruvate dehydrogenase or the Krebs cycle, as mitochondrial respiration for ATP production is less favored.
Paper: Metabolomics of human breast cancer: new approaches for tumor typing and biomarker discovery. Carsten Denkert, et al. Genome Med. 2012;4(4):37-37. PMC3446265, F2
Pathway figure: Simplified schema of major metabolic fluxes in (a) aerobic non-malignant cells and (b) hypoxic tumor cells of breast carcinoma
